SynGO synapse annotation of Ppp1cc
Organism: Rattus norvegicus
Type: Gene Ontology causal activity model
Rationale: Fig.3: "Electron and light photomicrographs of PP1 immunoreactivity in the caudatoputamen. (A and B) Electron micrographs of immunoreactivity for PPla in the caudatoputamen. (A) Robust immunoreactivity for PP1a is present in dendritic spine heads (S). Weak immunoreactivity is present in dendritic shafts (D). Some axon terminals are also immunoreactive (AT). (Inset) The postsynaptic density (PSD; arrowhead) in the dendrite (D) is labeled." - "At the electron microscopic level, dendritic spine heads and spine necks were strongly immunoreactive (Fig. 3 A and B). Immunoreactivity was also observed in PSDs, but this immunoreactivity must be interpreted with caution, since immunoreaction product generated elsewhere in the spine could diffuse to the PSD and become fixed to it during osmication." - Note: the authors do only show the data from PPP1CA, but state: "Similar images are observed for PPlgamma1 (not shown).". Experimental description: "Six male Sprague-Dawley rats were transcardially perfused with 100 ml of phosphate buffer (0.1 M, pH 7..."

Annotated activities:
1. activity of Ppp1cc [electron microscopy, immunodetection assay: PMID 7724573]
   occurs in: postsynapse (part of glutamatergic synapse (part of caudate-putamen)) [PMID 7724573]

Gene products: Ppp1cc